Reaction: Benzyloxycarbonyl-Gly-Leu-D-Ala + H2O = Leu-D-Ala + N-benzyloxycarbonylglycine
Not balanced or not checked.
Compounds:
- Benzyloxycarbonyl-Gly-Leu-D-Ala (MNXM167203; sabiorkM:29508)
- H2O (WATER; mnx:WATER), H2O, charge 0, SMILES [H]O[H]
- Leu-D-Ala (MNXM168209; sabiorkM:29507)
- N-benzyloxycarbonylglycine (MNXM4725; chebi:368997), C10H10NO4, charge -1, SMILES O=C([O-])CNC(=O)OCC1=CC=CC=C1

The same reaction in each source database:
- SABIO-RK: H2O + Benzyloxycarbonyl-Gly-Leu-D-Ala = Benzyloxycarbonyl-Gly + Leu-D-Ala

Names: thermolysin
EC numbers: 3.4.24.27 (thermolysin)
Source identifiers: SABIO-RK 13843
MetaNetX MNXR132385
